TWF1 (twinfilin, actin-binding protein, homolog 1 (Drosophila))
Signalling relations curated in SPIKE. Organism: Homo sapiens.

- Interacts with: IKBKE (Y2H) [PMID 17145710, 17353931]; CFL1 (IP) [PMID 16713569]